Zinc Alleviates Oxidative Stress Injury of the Testis Induced by Zearalenone through Sirt3-Foxo3 Pathway in Mice
Zinc Alleviates Oxidative Stress Injury of the Testis Induced by Zearalenone through Sirt3-Foxo3 Pathway in Mice. Zhifang Zhao, et al. Biol Trace Elem Res. 2025 Jun 19;204(2). PMC12847136, F10

Molecular signaling pathway model for the alleviation of Zn on oxidative stress injury of the testis induced by ZEA

Text mining of the figure suggests these Homo sapiens genes: STAR, CYP11A1, BAX, SIRT3, FOXO3
Text mining of the figure suggests these Mus musculus genes: Star, Cyp11a1, Bax, Sirt3, Foxo3
